The biochemical steps in the heme synthesis pathway, which occurs in and around the mitochondria of all mammalian cells at varying levels of production
Review of Neurosurgical Fluorescence Imaging Methodologies. Brian W. Pogue, et al. IEEE J Sel Top Quantum Electron. ;16(3):493-505. PMC2910912, F1

The biochemical steps in the heme synthesis pathway, which occurs in and around the mitochondria of all mammalian cells at varying levels of production [].
